Relations of Homo sapiens MYL12BP3 in Comparative Toxicogenomics Database, through Pathway Commons

MYL12BP3 is affected by bisphenol A [PMID 29275510].